retinol biosynthesis

Source: MetaCyc pathway diagram

Processes:
1. an all-trans-retinyl ester + H2O => all-trans-retinol + H+ + a fatty acid
   catalysed by: ACAT
2. H2O + a dietary all-trans-retinyl ester => all-trans-retinol + H+ + a fatty acid
   catalysed by: pancreatic triacylglycerol lipase [extracellular region]; YOR081C; YKR089C [lipid droplet]
3. H+ + all-trans-retinal + NADPH => NADP+ + all-trans-retinol
   catalysed by: retinol dehydrogenase 12; prRDH [plasma membrane]; UNQ9375/PRO34191; DD83.1 [membrane]; RDH-E2
4. a cellular-retinol-binding protein + all-trans-retinol => an all-trans retinol-[cellular-retinol-binding-protein]
   catalysed by: CRBP; cellular retinol-binding protein 2
5. an all-trans retinol-[cellular-retinol-binding-protein] + a phosphatidylcholine => an all-trans-retinyl ester + a cellular-retinol-binding protein + a 2-acyl-sn-glycero-3-phosphocholine
   catalysed by: lecithin retinol acyltransferase
6. a plasma retinol-binding protein + all-trans-retinol => an all-trans-retinol-(plasma-retinol-binding-protein)
   catalysed by: PRBP [extracellular region]
7. O2 + β-carotene => 2 all-trans-retinal
   catalysed by: β,β-carotene 15,15'-dioxygenase; β-carotene 15,15′-dioxygenase; Blh

Identifier: PWY-6857
